mRNA 3'-end processing
Signed pathway graph from Reactome. Organism: Homo sapiens.

CF I is a complex of Ligated exon containing complex
CF II is a complex of Ligated exon containing complex
CstF is a complex of Ligated exon containing complex
3' end cleaved, ligated exon containing complex is a complex of mRNA 3'-end cleavage factor, Ligated exon containing complex
CPSF is a complex of 3' end cleaved, ligated exon containing complex, ATP
PAPOLA is released or formed from 3' end cleaved, ligated exon containing complex, ATP
PABPN1 is released or formed from PAPOLA, 3' end cleaved, ligated exon containing complex, ATP
3'-polyadenylated, capped mRNA complex is a complex of 3' end cleaved, ligated exon containing complex, ATP

Genes (2): PABPN1, PAPOLA